Pathway figure: HMGB factors are required for posterior digit development through integrating signaling pathway activities
Paper: HMGB factors are required for posterior digit development through integrating signaling pathway activities. Junji Itou, et al. Dev Dyn. ;240(5):1151-1162. PMC3081368, Fig. 8
Automatic matches of the figure's words to Homo sapiens gene names (unchecked): HMGB1, HMGB2, CTNNB1, SHH

Caption: Combined function of Hmgb1 and Hmgb2 integrates the Hox-Shh pathway, Wnt/ß-catenin signaling and BMP signaling for proper development of digit 5 in the forelimb bud. See detail in the text.
